# SCRN2
Organism: Homo sapiens
Identifier: Q96FV2
Protein name: Secernin-2

Regulation collected from pathway and interaction resources:
- FOXP3 (Forkhead box protein P3) regulates transcription of SCRN2 [HTRIdb; PMID 20554955]

Intercellular roles and location: intracellular